Relations of Homo sapiens MIF in Comparative Toxicogenomics Database, through Pathway Commons
Gene-to-gene relations here were derived automatically, often by joining two papers through a shared chemical. They need not mean that one gene acts on the other.

MIF changes the state of JUN; MAPK8; PRKCD.
MIF controls expression of MMP2.
MIF has its expression controlled by INS [PMID 20699433]; TNF.
MIF has its state changed by ABCC1 [PMID 12018890, 23052202, 26598702]; AKR1C3 [PMID 21910479, 33491125]; AKR7A2 [PMID 21910479, 33491125]; ALB [PMID 11961005, 33491125]; ALOX5 [PMID 10698703, 33491125]; AOC3 [PMID 16081681, 33491125]; APP [PMID 12192006, 24276282, 33491125]; AQP7 [PMID 11972053, 32406909]; AQP9 [PMID 11972053, 15336539, 16968895, 19100828, 19341753, 23563754 and 3 more]; AS3MT [PMID 28537708, 32406909]; ATP7A [PMID 29058724, 33491125]; CAT [PMID 7491977, 9825118, 11297530, 11641398, 18930813, 19231354 and 7 more]; CSF2 [PMID 33491125, 37871686]; CSF3 [PMID 22940758, 26598702]; CTSL [PMID 23968587, 32406909]; CYP1A1 [PMID 25061110, 33491125]; CYP1A2 [PMID 25061110, 33491125]; CYP2C9 [PMID 25061110, 33491125]; CYP2D6 [PMID 25061110, 33491125]; CYP2E1 [PMID 25061110, 33491125]; CYP3A4 [PMID 25061110, 33491125]; CYP4A11 [PMID 25061110, 33491125]; DCXR [PMID 28595002, 33491125]; FLOT1 [PMID 22669515, 25895662]; FLOT2 [PMID 22669515, 25895662].
MIF has its state changed by GPX1 [PMID 8824885, 33491125]; GSTO1 [PMID 16930657, 32406909]; HTN3 [PMID 18975018, 33491125]; IAPP [PMID 23793354, 33491125]; IFNG [PMID 24518246, 33491125]; IGF1 [PMID 22843358, 33491125]; IL13 [PMID 24518246, 33491125]; IL1B [PMID 10802230, 33491125]; INS [PMID 22031853, 33491125]; NQO1 [PMID 9343371, 15044633, 33491125]; OGA; PNP [PMID 12928150, 19248796, 32406909]; POR [PMID 20561902, 21215309, 25061110, 27558805, 29058724, 33491125]; PRDX1 [PMID 33491125]; PRKCD [PMID 25523949, 33491125]; PRNP [PMID 17112476, 33491125]; SDC1 [PMID 26852939]; SIRT6 [PMID 33491125, 36356655]; SLC2A1 [PMID 17064664, 26598702]; SLC45A4 [PMID 29058724, 33491125]; SLCO1B1 [PMID 16479312, 32406909]; SNCA [PMID 33491125]; SOD1 [PMID 8824885, 33491125]; SOD2 [PMID 10464329, 11297530, 12538496, 16162655, 16910777, 18930813 and 5 more]; TNF [PMID 7534305, 9374527, 10802230, 12723939, 19608869, 20978231 and 1 more].
MIF has its state changed by VEGFA [PMID 31162603, 33491125].
MIF is affected by (+)-artemisinic acid [PMID 23063590]; (+)-catechin [PMID 15465739]; (Z)-3-butylidenephthalide [PMID 23770345]; 1,10-phenanthroline [PMID 19502547]; 2-amino-14,16-dimethyloctadecan-3-ol [PMID 32044396]; 4,4'-sulfonyldiphenol [PMID 34186270]; 5-chloro-7-iodoquinolin-8-ol [PMID 19502547]; Arsenic [PMID 24675094]; Arsenic Trioxide [PMID 19364129, 25419056, 26598702]; CGP 52608 [PMID 28238834]; Flavonoids analog [PMID 15465739]; PP2 [PMID 16872482]; Silver [PMID 22342292]; Tungsten carbide [PMID 18078969]; all-trans-retinoic acid [PMID 17218384]; anthra[1,9-cd]pyrazol-6(2H)-one [PMID 16872482]; apocynin [PMID 22414048]; aristolochic acid A [PMID 33212167]; arsenite(3-) [PMID 32406909]; asbestos [PMID 25162674]; benzatropine [PMID 34122009]; benzo[a]pyrene [PMID 27901495]; bis(2-chloroethyl) sulfide [PMID 12884408, 33491125]; bisphenol A [PMID 21786754, 26021997, 30903817, 32145629, 33376534, 34186270 and 2 more]; caffeine [PMID 35688186].
MIF is affected by carbamazepine [PMID 25979313]; chloropicrin [PMID 28476498]; chlorothalonil [PMID 32289622]; cobalt atom [PMID 18078969]; cobalt dichloride [PMID 19502547]; cobalt(2+) sulfate [PMID 19502547]; copper(II) sulfate [PMID 19549813]; diazinon [PMID 22964155]; dinitrogen [PMID 30711708]; dioxygen [PMID 19502547, 20880076, 26516004]; doxorubicin [PMID 29385562]; emamectin benzoate [PMID 36269090]; enzyme inhibitor [PMID 23301498]; folic acid [PMID 17320366]; formaldehyde [PMID 29860525]; fullerene [PMID 22342292]; heparin; hydrogen peroxide [PMID 33491125]; ivermectin [PMID 32959892]; lipopolysaccharide [PMID 9122163, 20699433, 37477137]; methylarsonous acid [PMID 20045430, 23487506, 27321306]; phorbol 13-acetate 12-myristate [PMID 9122163, 26852939]; polyphenol [PMID 15465739]; quercetin [PMID 19729006]; rottlerin [PMID 16872482, 37722575].
MIF is affected by silicon dioxide [PMID 25895662]; silver molecular entity [PMID 30711708]; sodium arsenite [PMID 29361514, 34032870]; tanespimycin [PMID 31370342]; temozolomide [PMID 31758290]; titanium dioxide [PMID 30711708]; trichostatin A [PMID 15901671, 24935251]; valproic acid [PMID 25064622, 25979313]; zinc dichloride [PMID 18947441].
MIF is in a complex with G3BP1; RORA.